MNXR201427: reaction in the MetaNetX namespace

Reaction: N-(15Z-tetracosenoyl)-sphing-4-enine (MNXM168677) + cholesteryl 3-beta-D-glucoside (MNXM735338) = beta-D-glucosyl-(1<->1')-N-(15Z-tetracosenoyl)-sphing-4-enine (MNXM55047) + cholesterol (MNXM726122)
Mass and charge balanced.
Compounds:
- N-(15Z-tetracosenoyl)-sphing-4-enine (MNXM168677; chebi:74450), C42H81NO3, charge 0, SMILES CCCCCCCC/C=C\CCCCCCCCCCCCCC(=O)N[C@@H](CO)[C@H](O)/C=C/CCCCCCCCCCCCC
- cholesteryl 3-beta-D-glucoside (MNXM735338; chebi:17495), C33H56O6, charge 0, SMILES CC(C)CCC[C@@H](C)[C@H]1CC[C@H]2[C@@H]3CC=C4C[C@@H](O[C@@H]5O[C@H](CO)[C@@H](O)[C@H](O)[C@H]5O)CC[C@]4(C)[C@H]3CC[C@]12C
- beta-D-glucosyl-(1<->1')-N-(15Z-tetracosenoyl)-sphing-4-enine (MNXM55047; chebi:76302), C48H91NO8, charge 0, SMILES CCCCCCCC/C=C\CCCCCCCCCCCCCC(=O)N[C@@H](CO[C@@H]1O[C@H](CO)[C@@H](O)[C@H](O)[C@H]1O)[C@H](O)/C=C/CCCCCCCCCCCCC
- cholesterol (MNXM726122; chebi:16113), C27H46O, charge 0, SMILES CC(C)CCC[C@@H](C)[C@H]1CC[C@H]2[C@@H]3CC=C4C[C@@H](O)CC[C@]4(C)[C@H]3CC[C@]12C

The same reaction in each source database:
- Rhea 70315: beta-D-glucosyl-(1<->1')-N-(15Z-tetracosenoyl)-sphing-4-enine + cholesterol = N-(15Z-tetracosenoyl)-sphing-4-enine + cholesteryl 3-beta-D-glucoside
